KEGG pathway of zeatin biosynthesis showing (A) cis-type cytokinin (CK) biosynthesis and (B) cytokinin (CK) signalling pathway
Sequence Variants Linked to Key Traits in Interspecific Crosses between African and Asian Rice. Hayba Badro, et al. Plants (Basel). 2020 Dec;9(12):1653. PMC7761468, F3

KEGG pathway of zeatin biosynthesis showing (A) cis-type cytokinin (CK) biosynthesis and (B) cytokinin (CK) signalling pathway. KEGG pathway of zeatin biosynthesis showing (A) cis-type cytokinin biosynthesis (dotted red box) and (B) cytokinin signalling pathway (dotted blue box), dotted green squares: the precursors and/or substrates included in CK biosynthesis pathway, solid blue square: (A) 2.5.1.75–dimethylallyl transferase enzyme encoded by IPT6 and/or OsIPT4 (isopentenyl pyrophosphate transferases) (LOC107275425 and/or LOC4334529) genes carrying the TAVs identified in this study, and (B) cytokinin dehydrogenase 2 (CKX2) (1.5.99.12-dehydrogenase) enzyme encoded by Gn1a gene carrying the TAVs identified in this study, and orange squares: other enzymes involved in the pathway. Reprinted with permission from Kyoto Encyclopedia of Genes and Genomes (KEGG), http://www.kegg.jp/kegg/kegg1.html.
